HINT1 (histidine triad nucleotide binding protein 1)
Homo sapiens, PhosphoSitePlus regulatory sites

Protein type: Cytoskeletal; EC 3.-.-.-; Hydrolase
UniProt: P49773

Modified sites with a known effect (3):
- K21 acetylation: GGDTIFGkIIRKEIP | function: molecular association, regulation | process: carcinogenesis, induced; cell growth, induced; transcription, induced | protein binding: CTNNB1 (disrupted); MITF (induced) | PMID 28394346; 32636443
- K30 acetylation: IRKEIPAkIIFEDDR | domain HIT | function: molecular association, regulation | process: carcinogenesis, induced; cell growth, induced | protein binding: CTNNB1 (disrupted); MITF (induced) | PMID 32636443
- Y109 phosphorylation: SDGGQSVyHVHLHVL | domain HIT | process: cell growth, induced; transcription, induced | PMID 28394346
